LAS1L (Homo sapiens): relations recorded in Comparative Toxicogenomics Database
Gene-to-gene relations here were derived automatically, often by joining two papers through a shared chemical. They need not mean that one gene acts on the other.

LAS1L has its expression controlled by FGF2 [PMID 37664457]; PPARA [PMID 19710929].
LAS1L has its state changed by OGA.
LAS1L is affected by 2-palmitoylglycerol [PMID 37199045]; CGP 52608 [PMID 28238834]; FR900359 [PMID 37730182]; Resveratrol [PMID 23557933]; acrylamide [PMID 32763439]; all-trans-retinoic acid [PMID 33167477]; benzo[a]pyrene [PMID 27901495]; bisphenol A [PMID 29275510, 34947998, 37567409]; caffeine [PMID 35688186]; carbamazepine [PMID 25979313]; cyclosporin A [PMID 25562108]; doxorubicin [PMID 29803840]; enzyme inhibitor [PMID 23301498]; ivermectin [PMID 32959892]; lead(0) [PMID 19921347, 28903495]; menadione [PMID 20044591]; paracetamol [PMID 21420995]; pirinixic acid [PMID 19710929]; ribonucleotide; temozolomide [PMID 31758290]; urethane [PMID 28818685]; valproic acid [PMID 17292431, 25979313, 29154799].
LAS1L is in a complex with RORA.